RHEA:17833: 3-hydroxyanthranilate 4-C-methyltransferase

Enzyme classification: EC 2.1.1.97, 3-hydroxyanthranilate 4-C-methyltransferase
Equation: 3-hydroxyanthranilate + S-adenosyl-L-methionine = 3-hydroxy-4-methylanthranilate + S-adenosyl-L-homocysteine + H(+)
Left side:
- 3-hydroxyanthranilate: CHEBI:36559; formula C7H6NO3, charge -1; SMILES Nc1c(O)cccc1C(=O)[O-]
- S-adenosyl-L-methionine [S-adenosyl-L-methionine zwitterion]: CHEBI:59789; formula C15H23N6O5S, charge 1; SMILES C[S+](CC[C@H]([NH3+])C(=O)[O-])C[C@H]1O[C@@H](n2cnc3c(N)ncnc32)[C@H](O)[C@@H]1O
Right side:
- 3-hydroxy-4-methylanthranilate: CHEBI:36558; formula C8H8NO3, charge -1; SMILES Cc1ccc(C(=O)[O-])c(N)c1O
- S-adenosyl-L-homocysteine [S-adenosyl-L-homocysteine zwitterion]: CHEBI:57856; formula C14H20N6O5S, charge 0; SMILES Nc1ncnc2c1ncn2[C@@H]1O[C@H](CSCC[C@H]([NH3+])C(=O)[O-])[C@@H](O)[C@H]1O
- H(+) [hydron]: CHEBI:15378; formula H, charge 1; SMILES [H+]
Reaction SMILES (left to right): NC1=C(O)C=CC=C1C(=O)[O-].C[S+](CC[C@H]([NH3+])C(=O)[O-])C[C@H]1O[C@@H](N2C=NC3=C2N=CN=C3N)[C@H](O)[C@@H]1O>>CC1=CC=C(C(=O)[O-])C(N)=C1O.NC1=NC=NC2=C1N=CN2[C@@H]1O[C@H](CSCC[C@H]([NH3+])C(=O)[O-])[C@@H](O)[C@H]1O.[H+]
Status: approved, chemically balanced.
Gene Ontology function: GO:0030767 3-hydroxyanthranilate 4-C-methyltransferase activity
Cross-references: MetaCyc 2.1.1.97-RXN; KEGG R02667

Literature: PMID:2450873
